EC 3.1.3.70: mannosyl-3-phosphoglycerate phosphatase (BRENDA)
BRENDA pathways: mannosylglycerate biosynthesis
KEGG pathways: Fructose and mannose metabolism
MetaCyc pathways: mannosylglycerate biosynthesis I

Protein:
- Pyrococcus horikoshii [Empadinhas 2001]
- mngB (O58690); Pyrococcus horikoshii [Kawamura 2008]
- mpgP (Q2VPS0); Palaeococcus ferrophilus, Palaeococcus ferrophilus DSM 13482T [Neves 2005]
- mpgP (Q84B23); Thermus thermophilus, Thermus thermophilus DSM 7039 [Empadinhas 2003]
- TT_C0589 (Q72K29); Thermus thermophilus, Thermus thermophilus HB27 / ATCC BAA-163 / DSM 7039 [Goncalves 2011a, Goncalves 2011b]

Reaction and mechanism:
- 2-O-(alpha-D-mannosyl)-3-phosphoglycerate + H2O = 2-O-(alpha-D-mannosyl)-D-glycerate + phosphate (in Thermus thermophilus strain HB27 MpgP the phosphoryl-transfer undergoes a concerted DNSN mechanism with assistance of proton transfer from the general acid Asp8, forming a short-lived PO3- intermediate which is attacked by a nucleophilic water molecule, structure-activity relationship analysis, overview); Thermus thermophilus [Goncalves 2011b]

Natural substrates and products:
- 2(alpha-D-mannosyl)-3-phosphoglycerate + H2O -> 2(alpha-D-mannosyl)-D-glycerate + phosphate (enzyme is involved in biosynthesis of alpha-mannosylglycerate); Pyrococcus horikoshii [Empadinhas 2001]
- 2(alpha-D-mannosyl)-3-phosphoglycerate + H2O -> 2(alpha-D-mannosyl)-D-glycerate + phosphate (the enzyme is involved in synthesis of mannosylglycerate); Palaeococcus ferrophilus, Palaeococcus ferrophilus DSM 13482T [Neves 2005]

Substrates and products:
- 2(alpha-D-mannosyl)-3-phosphoglycerate + H2O -> 2(alpha-D-mannosyl)-D-glycerate + phosphate (enzyme is highly specific for D-mannosyl-3-phosphoglycerate); Pyrococcus horikoshii [Empadinhas 2001]
- 2(alpha-D-mannosyl)-3-phosphoglycerate + H2O -> 2(alpha-D-mannosyl)-D-glycerate + phosphate (the enzyme is highjly specific for the substrate 2(alpha-D-mannosyl)-3-phosphoglycerate); Palaeococcus ferrophilus, Palaeococcus ferrophilus DSM 13482T [Neves 2005]
- 2-(alpha-D-glucosyl)-3-phosphoglycerate + H2O => 2-(alpha-D-mannosyl)-D-glycerate + phosphate; Pyrococcus horikoshii [Kawamura 2008]
- 2-O-(alpha-D-mannosyl)-3-phosphoglycerate + H2O -> 2-O-(alpha-D-mannosyl)-D-glycerate + phosphate (high substrate specificity, 2-O-(alpha-D-mannosyl)-3-phosphoglycerate is the only substrate dephosphorylated by the enzyme); Thermus thermophilus, Thermus thermophilus DSM 7039 [Empadinhas 2003]

Metals and ions:
- Ca2+, Sr2+, Ba2+, Cu2+, and Zn2+, have no effect on enzyme activity at any concentration; Thermus thermophilus [Empadinhas 2003]
- Co2+ (activity is strictly dependent on divalent cations. Mn2+, Co2+, Mg2+, and to a lesser extent Ni2+ activate the enzyme); Thermus thermophilus [Empadinhas 2003]
- Mg2+ (activity is strictly dependent on divalent cations. Mn2+, Co2+, Mg2+, and to a lesser extent Ni2+ activate the enzyme); Thermus thermophilus [Empadinhas 2003]
- Mg2+ (activity without Mg2+ is 58% of the activity with 15 mM); Pyrococcus horikoshii [Empadinhas 2001]
- Mg2+ (barely dependent on Mg2+. In the absence of Mg2+ the enzyme reaches 90% of that in the presence of this divalent cation); Palaeococcus ferrophilus [Neves 2005]
- Mg2+ (dependent on); Thermus thermophilus [Goncalves 2011b]
- Mn2+ (activity is strictly dependent on divalent cations. Mn2+, Co2+, Mg2+, and to a lesser extent Ni2+ activate the enzyme); Thermus thermophilus [Empadinhas 2003]
- Ni2+ (activity is strictly dependent on divalent cations. Mn2+, Co2+, Mg2+, and to a lesser extent Ni2+ activate the enzyme); Thermus thermophilus [Empadinhas 2003]

KM:
- 0.134 mM for 2(alpha-D-mannosyl)-3-phosphoglycerate; Pyrococcus horikoshii [Empadinhas 2001]
- 0.52 mM for 2-O-(alpha-D-mannosyl)-3-phosphoglycerate (pH 7.6, 70°C); Thermus thermophilus [Empadinhas 2003]

Function:
- two distinct enzyme conformations, open and closed, are catalytically relevant: the apo-MpgP is prevalently found in the open state, while the holo-MpgP, in complex with the reaction products, is found in the closed state. Enzyme activation entails a structural rearrangement of Motifs I and IV with concomitant binding of the co-catalytic Mg2+ ion. The closure motion of the C2B domain is subsequently triggered by the anchoring of the phosphoryl group to the co-catalytic metal center, and by Arg167 fixing the mannosyl moiety inside the catalytic pocket; Thermus thermophilus [Goncalves 2011b]
- metabolism (mannosyl-3-phosphoglycerate phosphatase is the enzyme involved in the second step of the two-step mannosyl-3-phosphoglycerate biosynthetic pathway, most commonly found in (hyper)thermophilic microorganisms); Thermus thermophilus [Goncalves 2011b]
- metabolism (the synthesis of MG via mannosyl-3-phosphoglycerate synthase and mannosyl-3-phosphoglycerate phosphatase, the so-called two-step pathway, is the most prevalent route among these organisms. The phosphorylated intermediate mannosyl-3-phosphoglycerate is synthesized by the first enzyme and is subsequently dephosphorylated by the second); Thermus thermophilus [Goncalves 2011a]
- physiological function (mannosyl-3-phosphoglycerate phosphatase is a key mediator in the physiological response to thermal and osmotic stresses, catalyzing the hydrolysis of mannosyl-3-phosphoglycerate into the final product, alpha-mannosylglycerate); Thermus thermophilus [Goncalves 2011b]
- physiological function (the enzyme is involved in synthesis of mannosylglycerate); Palaeococcus ferrophilus [Neves 2005]

Subunits:
- detailed structure analysis, overview; Thermus thermophilus [Goncalves 2011b]
- x * 27100, SDS-PAGE; Palaeococcus ferrophilus [Neves 2005]
- x * 27130, calculated from sequence; Palaeococcus ferrophilus [Neves 2005]
- dimer (2 * 28200, recombinant enzyme, SDS-PAGE); Thermus thermophilus [Goncalves 2011a]

Molecular weight:
- 27100 Da (x * 27100, SDS-PAGE); Palaeococcus ferrophilus [Neves 2005]
- 27130 Da (x * 27130, calculated from sequence); Palaeococcus ferrophilus [Neves 2005]
- 28100 Da (calculated from sequence); Thermus thermophilus [Empadinhas 2003]
- 28200 Da (2 * 28200, recombinant enzyme, SDS-PAGE); Thermus thermophilus [Goncalves 2011a]
- 56400 Da (recombinant enzyme, gel filtration); Thermus thermophilus [Goncalves 2011a]

pH optimum:
- 5.2-6.4; Pyrococcus horikoshii [Empadinhas 2001]
- 6; Palaeococcus ferrophilus, Thermus thermophilus [Neves 2005, Empadinhas 2003]
- 6.3 (assay at); Thermus thermophilus [Goncalves 2011a]

pH range:
- 4.2-7.5 (pH 4.2: 60% of maximal actuvity, pH 7.5: about 45% of maximal activity); Pyrococcus horikoshii [Empadinhas 2001]
- 5-7.5 (pH 6.0: about 50% of maximal activity, pH 8.0: about 50% of maximal activity); Palaeococcus ferrophilus [Neves 2005]

Temperature optimum:
- 90 °C; Palaeococcus ferrophilus [Neves 2005]
- 90-95 °C; Thermus thermophilus [Empadinhas 2003]
- 95-100 °C; Pyrococcus horikoshii [Empadinhas 2001]

Temperature range:
- 30-103 °C (30°C: about 15% of maximal activity, 103°C: about 70% of maximal activity); Thermus thermophilus [Empadinhas 2003]
- 70-100 °C (70°C: about 55% of maximal activity, 100°C: about 70% of maximal activity); Palaeococcus ferrophilus [Neves 2005]
- 70-108 °C (70°C: about 45% of maximal activity, 108°C: about 20% of maximal activity); Pyrococcus horikoshii [Empadinhas 2001]

Thermal stability:
- 100 °C (half-life: 2 min); Thermus thermophilus [Empadinhas 2003]
- 83 °C (half-life: 25 min); Palaeococcus ferrophilus [Neves 2005]
- 90 °C (half-life: 25 min); Thermus thermophilus [Empadinhas 2003]
- 98 °C (half-life: 15.6 min); Pyrococcus horikoshii [Empadinhas 2001]

Crystal structure:
- apo enzyme form lacking magnesium ions using the multiple-wavelength anomalous diffraction method and magnesium-bound holo enzyme form using the molecular-replacement method, with 16-20% (w/v) PEG 3350, 0.2 M ammonium chloride and 0.1 M MES-NaOH pH 6.0; Pyrococcus horikoshii [Kawamura 2008]
- purified recombinant enzyme in apo-form and in complex with substrates, substrate analogues and inhibitors, sitting drop vapor diffusion technique, 10 mg/ml protein in 20 mM MES-NaOH pH 6.3, 760 mM NaCl, 5 mM DTT, 1 mM EDTA, 5 mM Mg2+ and Na/KPO4, is mixed with crystallization solution containing 0.02 M of each of the carboxylic acids, i.e. Na-formate, NH4-acetate, Na3-citrate, NaK-L-tartrate and Na-oxamate, 0.1 M MES/imidazole, pH 6.5, in a 1:1 molar ratio, and a 30% v/v precipitant mixture containing 20% v/v ethylene glycol and 10% v/v PEG 8000, 20°C, 5 days, X-ray diffraction structure determination and analysis, molecular replacement; Thermus thermophilus [Goncalves 2011b]
- purified recombinant enzyme, sitting drop vapour diffusion technique, 10 mg/ml in 20 mM MES-NaOH, pH 6.35, 5 mM DTT, 1 mM EDTA, 5 mM MgCl2, and 760 mM NaCl, mixed with crystallization solution containing 0.02 M of each of the carboxylic acids, i.e. Na-formate, NH4-acetate, Na3-citrate, NaK-L-tartrate and Na-oxamate, 0.1 M MES/imidazole, pH 6.5, in a 1:1 molar ratio forming 0.002 ml drops, and a 30% v/v precipitant mixture containing 20% v/v ethylene glycol and 10% v/v PEG 8000, 20°C, 5 days, X-ray diffraction structure determination and analysis at 1.90 A resolution; Thermus thermophilus [Goncalves 2011a]

Cloning:
- expressed in Escherichia coli; Palaeococcus ferrophilus [Neves 2005]
- expression in Escherichia coli strain BL21 (DE3); Thermus thermophilus [Goncalves 2011a, Goncalves 2011b]
- overexpressed in Escherichia coli; Thermus thermophilus [Empadinhas 2003]

Purification:
- ammonium sulfate precipitation, HiTrap Ni2+-chelating column chromatography, Source 15Q column chromatography, and Superdex 75 gel filtration; Pyrococcus horikoshii [Kawamura 2008]
- recombinant enzyme; Palaeococcus ferrophilus [Neves 2005]
- recombinant enzyme from Escherichia coli strain BL21 (DE3) by anion exchange and cation exchange chromatography; Thermus thermophilus [Goncalves 2011a]
- recombinant enzyme from Escherichia coli strain BL21 (DE3) by cation exchange chromatography; Thermus thermophilus [Goncalves 2011b]

Names used:
- the enzyme is a member of the haloalkanoic acid dehalogenase superfamily; Thermus thermophilus [Goncalves 2011a]
- the enzyme is a member of the haloalkanoic acid dehalogenase superfamily. It is a metal-dependent haloalcanoic acid dehalogenase-like phosphatase, preserving the catalytic Motifs I-IV of the HAD-core domain, and classified as a Cof-type MPGP based on its C2B cap insertion module; Thermus thermophilus [Goncalves 2011b]
- MPGP; Palaeococcus ferrophilus, Pyrococcus horikoshii, Thermus thermophilus [Neves 2005, Kawamura 2008, Goncalves 2011a, Goncalves 2011b, Empadinhas 2003]

References:
[Empadinhas 2001] Empadinhas, N.; Marugg, J.D.; Borges, N.; Santos, H.; Da Costa, M.S. Pathway for the synthesis of mannosylglycerate in the hyperthermophilic archaeon Pyrococcus horikoshii. Biochemical and genetic characterization of key enzymes (2001), J. Biol. Chem., 276, 43580-43588.
[Neves 2005] Neves, C.; da Costa, M.S.; Santos, H. Compatible solutes of the hyperthermophile Palaeococcus ferrophilus: osmoadaptation and thermoadaptation in the order Thermococcales (2005), Appl. Environ. Microbiol., 71, 8091-8098.
[Kawamura 2008] Kawamura, T.; Watanabe, N.; Tanaka, I. Structure of mannosyl-3-phosphoglycerate phosphatase from Pyrococcus horikoshii (2008), Acta Crystallogr. Sect. D, 64, 1267-1276.
[Goncalves 2011a] Goncalves, S.; Esteves, A.M.; Borges, N.; Santos, H.; Matias, P.M. Crystallization and preliminary X-ray analysis of mannosyl-3-phosphoglycerate phosphatase from Thermus thermophilus HB27 (2011), Acta Crystallogr. Sect. F, 67, 390-396.
[Goncalves 2011b] Goncalves, S.; Esteves, A.M.; Santos, H.; Borges, N.; Matias, P.M. The three-dimensional structure of mannosyl-3-phosphoglycerate phosphatase from Thermus thermophilus HB27: a new member of the haloalkanoic acid dehalogenase superfamily (2011), Biochemistry, 50, 9551-9567.
[Empadinhas 2003] Empadinhas, N.; Albuquerque, L.; Henne, A.; Santos, H.; Da Costa, M. The bacterium Thermus thermophilus, like hyperthermophilic archaea, uses a two-step pathway for the synthesis of mannosylglycerate (2003), Appl. Environ. Microbiol., 69, 3272-3279 .